MNXR193450: reaction in the MetaNetX namespace

Reaction: 4alpha-carboxy-4beta,14alpha-dimethyl-9beta,19-cyclo-5alpha-cholest-24-en-3beta-ol + 2 an oxidized b-type cytochrome + H2O = 2 a reduced b-type cytochrome + O2 + 4alpha-formyl-4beta,14alpha-dimethyl-9beta,19-cyclo-5alpha-cholest-24-en-3beta-ol
Not balanced or not checked.
Compounds:
- 4alpha-carboxy-4beta,14alpha-dimethyl-9beta,19-cyclo-5alpha-cholest-24-en-3beta-ol (MNXM10244; chebi:142846), C30H47O3, charge -1, SMILES CC(C)=CCC[C@@H](C)[C@H]1CC[C@@]2(C)[C@@H]3CC[C@H]4[C@](C)(C(=O)[O-])[C@@H](O)CC[C@@]45C[C@@]35CC[C@]12C
- an oxidized b-type cytochrome (MNXM726594; metacycM:Cytochromes-B-Oxidized), C34H30FeN4O4*, charge -1, SMILES [*][Fe-]123N4C5=CC6=[N+]1C(=CC1=C(C=C)C(C)=C(C=C7C(C)=C(CCC(=O)[O-])C(=[N+]72)C=C4C(CCC(=O)[O-])=C5C)N13)C(C)=C6C=C
- H2O (WATER; mnx:WATER), H2O, charge 0, SMILES [H]O[H]
- a reduced b-type cytochrome (MNXM726611; metacycM:Cytochromes-B-Reduced), C34H30FeN4O4*, charge -2, SMILES [*][Fe-2]123N4C5=CC6=[N+]1C(=CC1=C(C=C)C(C)=C(C=C7C(C)=C(CCC(=O)[O-])C(=[N+]72)C=C4C(CCC(=O)[O-])=C5C)N13)C(C)=C6C=C
- O2 (MNXM735438; chebi:15379), O2, charge 0, SMILES O=O
- 4alpha-formyl-4beta,14alpha-dimethyl-9beta,19-cyclo-5alpha-cholest-24-en-3beta-ol (MNXM746886; chebi:142845), C30H48O2, charge 0, SMILES CC(C)=CCC[C@@H](C)[C@H]1CC[C@@]2(C)[C@@H]3CC[C@H]4[C@](C)(C=O)[C@@H](O)CC[C@@]45C[C@@]35CC[C@]12C

The same reaction in each source database:
- MetaCyc RXN-21828: (3beta,9beta)-4alpha-demethyl-4alpha-formyl-9,19-cyclolanost-24-en-3-ol + dioxygen + 2 a ferrocytochrome b5 + H+ => (3beta,9beta)-4alpha-demethyl-4alpha-carboxy-9,19-cyclolanost-24-en-3-ol + H2O + 2 a ferricytochrome b5
